Organism: Saccharophagus degradans (strain 2-40 / ATCC 43961 / DSM 17024)

Sub-pathway: chorismate from D-erythrose 4-phosphate and phosphoenolpyruvate
Step 2 of 7: 3-dehydroquinate synthase, gene aroB (Sde_2685), UniProt Q21H84, EC 4.2.3.4
  7-phospho-2-dehydro-3-deoxy-D-arabino-heptonate = 3-dehydroquinate + phosphate [RHEA:21968]
  Cofactors: Co(2+), Zn(2+), NAD(+)
  Location: Cytoplasm
  Evidence for the pathway: by sequence model
Step 3 of 7: 3-dehydroquinate dehydratase, gene aroQ (Sde_0813), UniProt Q21MK4, EC 4.2.1.10
  3-dehydroquinate = 3-dehydroshikimate + H2O [RHEA:21096]
  Function: Catalyzes a trans-dehydration via an enolate intermediate.
  Evidence for the pathway: by sequence model
Step 4 of 7: Shikimate dehydrogenase (NADP(+)), gene aroE (Sde_0026), UniProt Q21PT9, EC 1.1.1.25
  shikimate + NADP(+) = 3-dehydroshikimate + NADPH + H(+) [RHEA:17737]
  Evidence for the pathway: by sequence model
Step 7 of 7: Chorismate synthase, gene aroC (Sde_2091), UniProt Q21IX8, EC 4.2.3.5
  5-O-(1-carboxyvinyl)-3-phosphoshikimate = chorismate + phosphate [RHEA:21020]
  Cofactors: FMNH2
  Evidence for the pathway: by sequence model

Pathway: chorismate biosynthesis (metabolic intermediate biosynthesis) in Saccharophagus degradans (strain 2-40 / ATCC 43961 / DSM 17024).
